HNMT
Organism: Homo sapiens

Complexes listed under this subunit:
1. HNMT x2 [PDB; PDB:1jqe, PDB:1jqd, PDB:2aow, PDB:2aox, PDB:2aov, PDB:2aou, PDB:2aot]